# sulfoacetaldehyde reductase
KEGG ortholog K15373
Symbol: isfD
EC: 1.1.1.313

## Reactions catalysed
  Sulfoacetaldehyde + NADPH + H+ <=> 2-Hydroxyethanesulfonate + NADP+ (R02600)

## Pathways
  Taurine and hypotaurine metabolism (map00430)
  Metabolic pathways (map01100)

## Functional classification
  Enzymes > 1. Oxidoreductases > 1.1  Acting on the CH-OH group of donors > 1.1.1  With NAD+ or NADP+ as acceptor > 1.1.1.313  sulfoacetaldehyde reductase (NADPH)

## References
  Krejcik Z et al. Isethionate formation from taurine in Chromohalobacter salexigens: purification of sulfoacetaldehyde reductase. Microbiology 156:1547-55 (2010) doi:10.1099/mic.0.036699-0
